Testosterone
Xenopus tropicalis, Comparative Toxicogenomics Database, MeSH D013739

Effects on cell and tissue processes:
- [pentabromodiphenyl ether results in increased negative regulation of testosterone secretion] which results in decreased secretion of Testosterone, in Gonads, Plasma (PMID 31393593)
